Candidate Homo sapiens genes, from OCR of the figure and alias matching: WNT3A, MYC, WNT2, WNT1, IL1B, WNT5B, WNT10A, WNT8A, WNT8B, WNT4, NFKB1, WNT9A, WNT2B, WNT16, WNT9B, WNT11, WNT7A, WNT7B, WNT3, JUN, WNT5A, WNT10B, WNT6

Caption: Peripheral blood monocytes (Mo) were cultured with control medium or with conditioned medium from HCT116 or Hke-3 colon cells for 48 hours. As shown here, soluble factor(s) from HCT116 and Hke-3 cells induced maturation of normal peripheral blood monocytes (Mo), demonstrated by phalloidin/DAPI staining, coupled to the release of IL-1β. IL-1β, through activation of NF-κB, induced phosphorylation of PDK1 and AKT, which inactivates GSK3β, leading to enhanced β–catenin/TCF4 transcriptional activity, and increased expression of Wnt target genes in tumor cells, including c-myc and c-jun (adapted from []).
Paper: CYTOKINES, INFLAMMATION AND COLON CANCER. Lidija Klampfer. Curr Cancer Drug Targets. ;11(4):451-464. PMC3540985, F2
Pathway figure: CYTOKINES, INFLAMMATION AND COLON CANCER
